acireductone dioxygenase (Ni(2+)-requiring)
Rhea reaction RHEA:14161

Enzyme classification: EC 1.13.11.53, acireductone dioxygenase (Ni(2+)-requiring)
Equation: 1,2-dihydroxy-5-(methylsulfanyl)pent-1-en-3-one + O2 = 3-(methylsulfanyl)propanoate + CO + formate + 2 H(+)
Left side:
- 1,2-dihydroxy-5-(methylsulfanyl)pent-1-en-3-one [1,2-dihydroxy-5-(methylthio)pent-1-en-3-one]: CHEBI:49252; formula C6H10O3S, charge 0; SMILES CSCCC(=O)/C(O)=C/O
- O2 [dioxygen]: CHEBI:15379; formula O2, charge 0; SMILES O=O
Right side:
- 3-(methylsulfanyl)propanoate [3-(methylthio)propionate]: CHEBI:49016; formula C4H7O2S, charge -1; SMILES CSCCC(=O)[O-]
- CO [carbon monoxide]: CHEBI:17245; formula CO, charge 0; SMILES [C-]#[O+]
- formate: CHEBI:15740; formula CHO2, charge -1; SMILES O=C[O-]
- 2 x H(+) [hydron]: CHEBI:15378; formula H, charge 1; SMILES [H+]
Reaction SMILES (left to right): CSCCC(=O)/C(O)=C/O.O=O>>CSCCC(=O)[O-].[C-]#[O+].[H]C(=O)[O-].[H+].[H+]
Status: approved, chemically balanced.
Gene Ontology function: GO:0010308 acireductone dioxygenase (Ni2+-requiring) activity
Cross-references: MetaCyc R146-RXN; KEGG R07363

Enzymes curated in Swiss-Prot (158 proteins, 144 organisms):
- Klebsiella oxytoca: mtnD, Acireductone dioxygenase (Q9ZFE7; experimental; PMID:8407993)
- Mus musculus (Mouse): Adi1, Acireductone dioxygenase (Q99JT9; experimental; PMID:26858196)
- Acidiphilium cryptum (strain JF-5): mtnD, Acireductone dioxygenase (A5FUG5; by sequence model)
- Ajellomyces capsulatus (strain G186AR / H82 / ATCC MYA-2454 / RMSCC 2432) (Darling's disease fungus) (Histoplasma capsulatum): ADI1, Acireductone dioxygenase (C0NZU2; by sequence model)
- Alcanivorax borkumensis (strain ATCC 700651 / DSM 11573 / NCIMB 13689 / SK2): mtnD, Acireductone dioxygenase (Q0VPK4; by sequence model)
- Aquifex aeolicus (strain VF5): mtnD, Acireductone dioxygenase (O67785; by sequence model)
- Arabidopsis thaliana (Mouse-ear cress): ARD1, Acireductone dioxygenase 1 (O48707; by sequence model); ARD2, Acireductone dioxygenase 2 (Q8GXE2; by sequence model); ARD4, Acireductone dioxygenase 4 (Q8H185; by sequence model); ARD3, Acireductone dioxygenase 3 (Q8W108; by sequence model)
- Aspergillus fumigatus (strain ATCC MYA-4609 / CBS 101355 / FGSC A1100 / Af293) (Neosartorya fumigata): adi1, Acireductone dioxygenase (Q4WDE1; by sequence model)
- Aspergillus nidulans (strain FGSC A4 / ATCC 38163 / CBS 112.46 / NRRL 194 / M139) (Emericella nidulans): adi1, Acireductone dioxygenase (Q5AQA3; by sequence model)
- Bacillus anthracis: mtnD, Acireductone dioxygenase (Q81MI9; by sequence model)
- Bacillus cereus (strain ATCC 10987 / NRS 248): mtnD, Acireductone dioxygenase (Q731Q9; by sequence model)
- Bacillus cereus (strain ATCC 14579 / DSM 31 / CCUG 7414 / JCM 2152 / NBRC 15305 / NCIMB 9373 / NCTC 2599 / NRRL B-3711): mtnD, Acireductone dioxygenase (Q819E5; by sequence model)
- Bacillus cereus (strain ZK / E33L): mtnD, Acireductone dioxygenase (Q635P0; by sequence model)
- Bacillus cytotoxicus (strain DSM 22905 / CIP 110041 / 391-98 / NVH 391-98): mtnD, Acireductone dioxygenase (A7GS63; by sequence model)
- Bacillus licheniformis (strain ATCC 14580 / DSM 13 / JCM 2505 / CCUG 7422 / NBRC 12200 / NCIMB 9375 / NCTC 10341 / NRRL NRS-1264 / Gibson 46): mtnD, Acireductone dioxygenase (Q65KJ6; by sequence model)
- Bacillus mycoides (strain KBAB4) (Bacillus weihenstephanensis): mtnD, Acireductone dioxygenase (A9VFE2; by sequence model)
- Bacillus pumilus (strain SAFR-032): mtnD, Acireductone dioxygenase (A8FCH1; by sequence model)
- Bacillus subtilis (strain 168): mtnD, Acireductone dioxygenase (O31669)
- Bacillus thuringiensis (strain Al Hakam): mtnD, Acireductone dioxygenase (A0RI45; by sequence model)
- Bacillus thuringiensis subsp. konkukian (strain 97-27): mtnD, Acireductone dioxygenase (Q6HEC6; by sequence model)
- Bacillus velezensis (strain DSM 23117 / BGSC 10A6 / LMG 26770 / FZB42) (Bacillus amyloliquefaciens subsp. plantarum): mtnD, Acireductone dioxygenase (A7Z3X7; by sequence model)
- Bos taurus (Bovine): ADI1, Acireductone dioxygenase (Q3ZBL1; by sequence model)
- Bradyrhizobium sp. (strain BTAi1 / ATCC BAA-1182): mtnD, Acireductone dioxygenase (A5EES7; by sequence model)
- Branchiostoma floridae (Florida lancelet) (Amphioxus): BRAFLDRAFT_119977, Acireductone dioxygenase (C3ZAH2; by sequence model)
- Caenorhabditis briggsae: CBG00142, Acireductone dioxygenase 1 (A8WMD5; by sequence model); CBG13458, Acireductone dioxygenase 3 (A8XHQ1; by sequence model)
- Candida albicans (strain SC5314 / ATCC MYA-2876) (Yeast): ADI1, Acireductone dioxygenase (Q59WJ5; by sequence model)
- Candida albicans (strain WO-1) (Yeast): ADI1, Acireductone dioxygenase (C4YCU0; by sequence model)
- Ciona intestinalis (Transparent sea squirt) (Ascidia intestinalis): Acireductone dioxygenase (F6W3G8; by sequence model)
- Citrobacter koseri (strain ATCC BAA-895 / CDC 4225-83 / SGSC4696): mtnD, Acireductone dioxygenase (A8ANI2; by sequence model)
- Coprinopsis cinerea (strain Okayama-7 / 130 / ATCC MYA-4618 / FGSC 9003) (Inky cap fungus) (Hormographiella aspergillata): ADI1-1, Acireductone dioxygenase 1 (A8N4R7; by sequence model); ADI1-2, Acireductone dioxygenase 2 (A8N4R8; by sequence model)
- Cronobacter sakazakii (Enterobacter sakazakii): mtnD, Acireductone dioxygenase (Q3ZV00; by sequence model)
- Cronobacter sakazakii (strain ATCC BAA-894) (Enterobacter sakazakii): mtnD, Acireductone dioxygenase (A7MK12; by sequence model)
- Cryptococcus deneoformans (strain JEC21 / ATCC MYA-565) (Cryptococcus neoformans var. neoformans serotype D): ADI1, Acireductone dioxygenase (Q5KD76; by sequence model)
- Danio rerio (Zebrafish) (Brachydanio rerio): adi1, Acireductone dioxygenase (Q6PBX5; by sequence model)
- Delftia acidovorans (strain DSM 14801 / SPH-1): mtnD, Acireductone dioxygenase (A9BVZ7; by sequence model)
- Dictyostelium discoideum (Social amoeba): adi1, Acireductone dioxygenase (Q54ER6; by sequence model)
- Drosophila melanogaster (Fruit fly): Adi1, Acireductone dioxygenase (Q6AWN0; by sequence model)
- Drosophila pseudoobscura pseudoobscura (Fruit fly): GA16655, Acireductone dioxygenase (Q2LZI9; by sequence model)
- Enterobacter sp. (strain 638): mtnD, Acireductone dioxygenase (A4W7Z2; by sequence model)
- Erwinia tasmaniensis (strain DSM 17950 / CFBP 7177 / CIP 109463 / NCPPB 4357 / Et1/99): mtnD, Acireductone dioxygenase (B2VIR1; by sequence model)
- Exiguobacterium artemiae (strain DSM 17290 / CCUG 55495 / CIP 109462 / JCM 13490 / 255-15) (Exiguobacterium sibiricum): mtnD, Acireductone dioxygenase (B1YIX9; by sequence model)
- Frankia alni (strain DSM 45986 / CECT 9034 / ACN14a): mtnD, Acireductone dioxygenase (Q0RQV5; by sequence model)
- Fusarium vanettenii (strain ATCC MYA-4622 / CBS 123669 / FGSC 9596 / NRRL 45880 / 77-13-4) (Fusarium solani subsp. pisi): ADI1, Acireductone dioxygenase (C7Z9Z4; by sequence model)
- Gallus gallus (Chicken): ADI1, Acireductone dioxygenase (Q5ZL43; by sequence model)
- Geobacillus kaustophilus (strain HTA426): mtnD, Acireductone dioxygenase (Q5L1D9; by sequence model)
- Geobacillus thermodenitrificans (strain NG80-2): mtnD, Acireductone dioxygenase (A4ILL8; by sequence model)
- Gluconacetobacter diazotrophicus (strain ATCC 49037 / DSM 5601 / CCUG 37298 / CIP 103539 / LMG 7603 / PAl5): mtnD, Acireductone dioxygenase (A9H8G4; by sequence model)
- Gluconobacter oxydans (strain 621H) (Gluconobacter suboxydans): mtnD, Acireductone dioxygenase (Q5FRJ2; by sequence model)
- Granulibacter bethesdensis (strain ATCC BAA-1260 / CGDNIH1): mtnD, Acireductone dioxygenase (Q0BPT8; by sequence model)
- Hahella chejuensis (strain KCTC 2396): mtnD, Acireductone dioxygenase (Q2SKZ1; by sequence model)
- Heterostelium pallidum (strain ATCC 26659 / Pp 5 / PN500) (Cellular slime mold) (Polysphondylium pallidum): ADI1, Acireductone dioxygenase (D3BH90; by sequence model)
- Homo sapiens (Human): ADI1, Acireductone dioxygenase (Q9BV57; by sequence model)
- Hydrogenobaculum sp. (strain Y04AAS1): mtnD, Acireductone dioxygenase (B4U606; by sequence model)
- Ixodes scapularis (Black-legged tick) (Deer tick): IscW_ISCW007295, Acireductone dioxygenase (B7PRF6; by sequence model)
- Klebsiella pneumoniae subsp. pneumoniae (strain ATCC 700721 / MGH 78578): mtnD, Acireductone dioxygenase (A6T672; by sequence model)
- Leishmania braziliensis: LBRM_20_5150, Acireductone dioxygenase (E9AIE8; by sequence model)
- Leishmania infantum: LINJ_20_0980, Acireductone dioxygenase (A4HYT9; by sequence model)
- Leishmania major: LMJF_20_0970, Acireductone dioxygenase (Q4QCU9; by sequence model)
- Leptospira biflexa serovar Patoc (strain Patoc 1 / ATCC 23582 / Paris): mtnD, Acireductone dioxygenase (B0SP94; by sequence model)
- Leptospira biflexa serovar Patoc (strain Patoc 1 / Ames): mtnD, Acireductone dioxygenase (B0SFU6; by sequence model)
- Leptospira borgpetersenii serovar Hardjo-bovis (strain JB197): mtnD, Acireductone dioxygenase (Q04NC2; by sequence model)
- Leptospira borgpetersenii serovar Hardjo-bovis (strain L550): mtnD, Acireductone dioxygenase (Q04WK1; by sequence model)
- Leptospira interrogans serogroup Icterohaemorrhagiae serovar Lai (strain 56601): mtnD, Acireductone dioxygenase (Q8EXC0; by sequence model)
- Leptospira interrogans serogroup Icterohaemorrhagiae serovar copenhageni (strain Fiocruz L1-130): mtnD, Acireductone dioxygenase (Q75FG2; by sequence model)
- Macaca mulatta (Rhesus macaque): ADI1, Acireductone dioxygenase (F6QS54; by sequence model)
- Marinobacter nauticus (strain ATCC 700491 / DSM 11845 / VT8) (Marinobacter aquaeolei): mtnD, Acireductone dioxygenase (A1TZ35; by sequence model)
- Metarhizium robertsii (strain ARSEF 23 / ATCC MYA-3075) (Metarhizium anisopliae (strain ARSEF 23)): ADI1, Acireductone dioxygenase (E9EUE8; by sequence model)
- Methylococcus capsulatus (strain ATCC 33009 / NCIMB 11132 / Bath): mtnD, Acireductone dioxygenase (Q60AP8; by sequence model)
- Microcystis aeruginosa: mtnD, Acireductone dioxygenase (A8YMJ4; by sequence model)
- Microcystis aeruginosa (strain NIES-843 / IAM M-2473): mtnD, Acireductone dioxygenase (B0JUK9; by sequence model)
- Monodelphis domestica (Gray short-tailed opossum): ADI1, Acireductone dioxygenase (F7FKV1; by sequence model)
- Monosiga brevicollis (Choanoflagellate): 12562, Acireductone dioxygenase (A9VCM7; by sequence model)
- Neurospora crassa (strain ATCC 24698 / 74-OR23-1A / CBS 708.71 / DSM 1257 / FGSC 987): adi1, Acireductone dioxygenase (Q7RXR1; by sequence model)
- Nocardia farcinica (strain IFM 10152): mtnD2, Acireductone dioxygenase 2 (Q5YQZ5; by sequence model); mtnD1, Acireductone dioxygenase 1 (Q5YZV0; by sequence model)
- Nostoc sp. (strain PCC 7120 / SAG 25.82 / UTEX 2576): mtnD, Acireductone dioxygenase (Q8YTJ3; by sequence model)
- Oryza sativa subsp. indica (Rice): ARD2, Acireductone dioxygenase 2 (A2XCT8; by sequence model); ARD1, Acireductone dioxygenase 1 (A2Z7C4; by sequence model)
- Oryza sativa subsp. japonica (Rice): ARD1, Acireductone dioxygenase 1 (A1L4T4; by sequence model); ARD2, Acireductone dioxygenase 2 (Q10RE5; by sequence model); ARD4, Acireductone dioxygenase 4 (Q7XEJ5; by sequence model); ARD3, Acireductone dioxygenase 3 (Q7XNS7; by sequence model)
- Parastagonospora nodorum (strain SN15 / ATCC MYA-4574 / FGSC 10173) (Glume blotch fungus) (Phaeosphaeria nodorum): ADI1, Acireductone dioxygenase (Q0UG91; by sequence model)
- Parasynechococcus marenigrum (strain WH8102): mtnD, Acireductone dioxygenase (Q7U8G6; by sequence model)
- Parvibaculum lavamentivorans (strain DS-1 / DSM 13023 / NCIMB 13966): mtnD, Acireductone dioxygenase (A7HU87; by sequence model)
- Pectobacterium atrosepticum (strain SCRI 1043 / ATCC BAA-672) (Erwinia carotovora subsp. atroseptica): mtnD2, Acireductone dioxygenase 2 (Q6D1G3; by sequence model); mtnD1, Acireductone dioxygenase 1 (Q6D2V8; by sequence model)
- Pediculus humanus subsp. corporis (Body louse): Phum_PHUM616140, Acireductone dioxygenase (E0W481; by sequence model)
- Physcomitrium patens (Spreading-leaved earth moss) (Physcomitrella patens): PHYPADRAFT_164159, Acireductone dioxygenase 3 (A9SCJ6; by sequence model); PHYPADRAFT_128349, Acireductone dioxygenase 1 (A9SDW6; by sequence model); PHYPADRAFT_134384, Acireductone dioxygenase 2 (A9SS00; by sequence model)
- Picosynechococcus sp. (strain ATCC 27264 / PCC 7002 / PR-6) (Agmenellum quadruplicatum): mtnD, Acireductone dioxygenase (B1XPT2; by sequence model)
- Prochlorococcus marinus (strain MIT 9303): mtnD, Acireductone dioxygenase (A2CBN5; by sequence model)
- Prochlorococcus marinus (strain MIT 9313): mtnD, Acireductone dioxygenase (Q7V8X5; by sequence model)
- Pseudomonas aeruginosa (strain ATCC 15692 / DSM 22644 / CIP 104116 / JCM 14847 / LMG 12228 / 1C / PRS 101 / PAO1): mtnD, Acireductone dioxygenase (Q9I341; by sequence model)
- Pseudomonas aeruginosa (strain UCBPP-PA14): mtnD, Acireductone dioxygenase (Q02KH4; by sequence model)
- Pseudomonas fluorescens (strain ATCC BAA-477 / NRRL B-23932 / Pf-5): mtnD, Acireductone dioxygenase (Q4K8J5; by sequence model)
- Pseudomonas fluorescens (strain Pf0-1): mtnD, Acireductone dioxygenase (Q3KFI8; by sequence model)
- Pseudomonas paraeruginosa (strain DSM 24068 / PA7) (Pseudomonas aeruginosa (strain PA7)): mtnD, Acireductone dioxygenase (A6V7A7; by sequence model)
- Pseudomonas savastanoi pv. phaseolicola (strain 1448A / Race 6) (Pseudomonas syringae pv. phaseolicola (strain 1448A / Race 6)): mtnD, Acireductone dioxygenase (Q48KM7; by sequence model)
- Pseudomonas syringae pv. syringae (strain B728a): mtnD, Acireductone dioxygenase (Q4ZVB9; by sequence model)
- Pseudomonas syringae pv. tomato (strain ATCC BAA-871 / DC3000): mtnD, Acireductone dioxygenase (Q884P2; by sequence model)
- Puccinia graminis f. sp. tritici (strain CRL 75-36-700-3 / race SCCL) (Black stem rust fungus): ADI1, Acireductone dioxygenase (E3KY53; by sequence model)
- Rattus norvegicus (Rat): Adi1, Acireductone dioxygenase (Q562C9; by sequence model)
- Rhodopseudomonas palustris (strain ATCC BAA-98 / CGA009): mtnD, Acireductone dioxygenase (Q6N7A6; by sequence model)
- Rhodopseudomonas palustris (strain TIE-1): mtnD, Acireductone dioxygenase (B3QG72; by sequence model)
- Saccharomyces cerevisiae (strain ATCC 204508 / S288c) (Baker's yeast): ADI1, Acireductone dioxygenase (Q03677; by sequence model)
- Saccharopolyspora erythraea (strain ATCC 11635 / DSM 40517 / JCM 4748 / NBRC 13426 / NCIMB 8594 / NRRL 2338): mtnD, Acireductone dioxygenase (A4FFQ4; by sequence model)
- Schizosaccharomyces pombe (strain 972 / ATCC 24843) (Fission yeast): adi1, Acireductone dioxygenase (O94286; by sequence model)
- Sclerotinia sclerotiorum (strain ATCC 18683 / 1980 / Ss-1) (White mold) (Whetzelinia sclerotiorum): adi1, Acireductone dioxygenase (A7E4S9; by sequence model)
- Serratia proteamaculans (strain 568): mtnD, Acireductone dioxygenase (A8GAB0; by sequence model)
- Sodalis glossinidius (strain morsitans): mtnD, Acireductone dioxygenase (Q2NWC7; by sequence model)
- Sorangium cellulosum (strain So ce56) (Polyangium cellulosum (strain So ce56)): mtnD, Acireductone dioxygenase (A9FCY0; by sequence model)
- Sorghum bicolor (Sorghum) (Sorghum vulgare): Sb01g021500, Acireductone dioxygenase 1 (C5X1F5; by sequence model)
- Stenotrophomonas maltophilia (strain K279a): mtnD, Acireductone dioxygenase (B2FPP3; by sequence model)
- Stenotrophomonas maltophilia (strain R551-3): mtnD, Acireductone dioxygenase (B4STR1; by sequence model)
- Streptomyces avermitilis (strain ATCC 31267 / DSM 46492 / JCM 5070 / NBRC 14893 / NCIMB 12804 / NRRL 8165 / MA-4680): mtnD, Acireductone dioxygenase (Q828K8; by sequence model)
- Stutzerimonas stutzeri (strain A1501) (Pseudomonas stutzeri): mtnD, Acireductone dioxygenase (A4VM82; by sequence model)
- Sulfurihydrogenibium sp. (strain YO3AOP1): mtnD, Acireductone dioxygenase (B2VAA3; by sequence model)
- Synechococcus elongatus (strain ATCC 33912 / PCC 7942 / FACHB-805) (Anacystis nidulans R2): mtnD, Acireductone dioxygenase (Q31QM9; by sequence model)
- Synechococcus sp. (strain ATCC 27144 / PCC 6301 / SAUG 1402/1) (Anacystis nidulans): mtnD, Acireductone dioxygenase (Q5N3L4; by sequence model)
- Synechococcus sp. (strain CC9311): mtnD, Acireductone dioxygenase (Q0ICL5; by sequence model)
- Synechococcus sp. (strain CC9605): mtnD, Acireductone dioxygenase (Q3AI20; by sequence model)
- Synechococcus sp. (strain CC9902): mtnD, Acireductone dioxygenase (Q3AZ58; by sequence model)
- Synechococcus sp. (strain RCC307): mtnD, Acireductone dioxygenase (A5GR53; by sequence model)
- Synechococcus sp. (strain WH7803): mtnD, Acireductone dioxygenase (A5GJ71; by sequence model)
- Trichodesmium erythraeum (strain IMS101): mtnD, Acireductone dioxygenase (Q111G3; by sequence model)
- Trichormus variabilis (strain ATCC 29413 / PCC 7937) (Anabaena variabilis): mtnD, Acireductone dioxygenase (Q3M546; by sequence model)
- Tuber melanosporum (strain Mel28) (Perigord black truffle): ADI1, Acireductone dioxygenase (D5GE59; by sequence model)
- Vitis vinifera (Grape): VIT_05s0020g04070, Acireductone dioxygenase 1 (D7T737; by sequence model); VIT_05s0020g04080, Acireductone dioxygenase 2 (F6HDT7; by sequence model)
- Xanthomonas campestris pv. campestris (strain 8004): mtnD, Acireductone dioxygenase (Q4UU50; by sequence model)
- Xanthomonas campestris pv. campestris (strain ATCC 33913 / DSM 3586 / NCPPB 528 / LMG 568 / P 25): mtnD, Acireductone dioxygenase (Q8P9N4; by sequence model)
- Xanthomonas campestris pv. campestris (strain B100): mtnD, Acireductone dioxygenase (B0RSM4; by sequence model)
- Xanthomonas citri pv. citri (strain 306): mtnD, Acireductone dioxygenase (Q8PLG1; by sequence model)
- Xanthomonas euvesicatoria pv. vesicatoria (strain 85-10) (Xanthomonas campestris pv. vesicatoria): mtnD, Acireductone dioxygenase (Q3BUE7; by sequence model)
- Xanthomonas oryzae pv. oryzae (strain KACC10331 / KXO85): mtnD, Acireductone dioxygenase (Q5H0X9; by sequence model)
- Xanthomonas oryzae pv. oryzae (strain MAFF 311018): mtnD, Acireductone dioxygenase (Q2P3W5; by sequence model)
- Xanthomonas oryzae pv. oryzae (strain PXO99A): mtnD1, Acireductone dioxygenase (B2SM83; by sequence model)
- Xenopus laevis (African clawed frog): adi1, Acireductone dioxygenase (Q3B8C8; by sequence model)
- Xenopus tropicalis (Western clawed frog) (Silurana tropicalis): adi1, Acireductone dioxygenase (Q6DIY2; by sequence model)
- Xylella fastidiosa (strain 9a5c): mtnD, Acireductone dioxygenase (Q9PBD4; by sequence model)
- Xylella fastidiosa (strain M12): mtnD, Acireductone dioxygenase (B0U3A5; by sequence model)
- Xylella fastidiosa (strain M23): mtnD, Acireductone dioxygenase (B2I5X3; by sequence model)
- Xylella fastidiosa (strain Temecula1 / ATCC 700964): mtnD, Acireductone dioxygenase (Q87C37; by sequence model)
- Yarrowia lipolytica (strain CLIB 122 / E 150) (Yeast) (Candida lipolytica): ADI1, Acireductone dioxygenase (Q6CH03; by sequence model)
- Yersinia enterocolitica serotype O:8 / biotype 1B (strain NCTC 13174 / 8081): mtnD, Acireductone dioxygenase (A1JP10; by sequence model)
- Yersinia pestis (strain Pestoides F): mtnD, Acireductone dioxygenase (A4TPN0; by sequence model)
- Yersinia pestis bv. Antiqua (strain Angola): mtnD, Acireductone dioxygenase (A9R2Z6; by sequence model)
- Yersinia pseudotuberculosis serotype I (strain IP32953): mtnD, Acireductone dioxygenase (Q66E17; by sequence model)
- Yersinia pseudotuberculosis serotype IB (strain PB1/+): mtnD, Acireductone dioxygenase (B2K632; by sequence model)
- Yersinia pseudotuberculosis serotype O:1b (strain IP 31758): mtnD, Acireductone dioxygenase (A7FLL2; by sequence model)
- Yersinia pseudotuberculosis serotype O:3 (strain YPIII): mtnD, Acireductone dioxygenase (B1JIK4; by sequence model)

Literature: PMID:10481280, PMID:12022880, PMID:11371200, PMID:8407993, PMID:9880484, PMID:12402029, PMID:2838472, PMID:7852397
